A drug

Properties
  Component: Fradiomycin sulfate, Betamethasone valerate

Efficacy
  Antibacterial, Anti-inflammatory

Name of this drug: Fradiomycin sulfate and betamethasone valerate
KEGG drug D04796
Also called: Betnevate N (TN)

Classification
  Therapeutic category of drugs in Japan > 2  Agents affecting individual organs > 26  Epidermides > 264  Analgesics, anti-itchings, astringents, anti-inflammatory agents > 2647  Antibiotics and adrenocorticotropic hormone mixtures
  Antimicrobials > Antibacterials > Protein biosynthesis inhibitor > Aminoglycoside

Comment
  Therapeutic category: 2647
  Product: D04796<JP>

Cross-references
  PubChem: 17398165
